IGFLR1 (Homo sapiens): relations recorded in Comparative Toxicogenomics Database
This database curates links between chemicals and genes. Its gene-to-gene pairs are inferred by rule, often only because both genes are linked to the same chemical, so the cited papers may not show a direct effect.

IGFLR1 is affected by 17beta-estradiol [PMID 31614463]; CGP 52608 [PMID 28238834]; Enterolactone [PMID 19167446]; aflatoxin B1 [PMID 22100608]; arsenite(3-) [PMID 22959463]; benzo[a]pyrene [PMID 27901495]; calcitriol [PMID 26485663]; copper(II) sulfate [PMID 19549813]; coumestrol [PMID 19167446]; dexamethasone [PMID 25047013]; fonofos [PMID 22847954]; hydrogen peroxide [PMID 20044591]; nickel atom [PMID 24768652, 25583101]; parathion [PMID 22847954]; terbufos [PMID 22847954]; urethane [PMID 28818685]; valproic acid [PMID 29154799].
IGFLR1 is in a complex with RORA.